EC 1.13.11.55: sulfur oxygenase/reductase (BRENDA) (part 1 of 2)
Reaction: 4 sulfur + 4 H2O + O2 = 2 hydrogen sulfide + 2 sulfite
Class: Oxidoreductases > Acting on single donors with incorporation of molecular oxygen (oxygenases) > With incorporation of two atoms of oxygen
Synonyms: AaSOR, SAMN00768000_1627, SAMN00768000_1798, SOR, SOR protein, SOR-AT, sulfur oxygenase, sulfur oxygenase reductase, sulfuroxygenasereductase, sulphur oxygenase reductase, TpSOR, TPY_0405
BRENDA pathways: sulfate reduction
KEGG pathways: Microbial metabolism in diverse environments; Sulfur metabolism
MetaCyc pathways: sulfur disproportionation II (aerobic)

Protein:
- Acidianus sp., Acidianus sp. S5, Acidianus tengchongensis, Acidianus tengchongensis S5, Aquifex aeolicus, Acidithiobacillus sp. SM-1, Sulfurisphaera tokodaii, Thioalkalivibrio paradoxus, Thioalkalivibrio paradoxus Arh 1 [Sun 2003, Chen 2005, Li 2008, Pelletier 2008, You 2012, Ruehl 2017, Sato 2020]
- gene sor; Halothiobacillus neapolitanus, Halothiobacillus neapolitanus DSM 15147, Acidithiobacillus caldus, Acidithiobacillus caldus MTH-04 [Veith 2012, Chen 2012]
- isolated from a hydrothermal vent in the Pacific Ocean; Sulfobacillus acidophilus, Sulfobacillus acidophilus TPY [Guo 2016]
- isolated from a hydrothermal vent in the Pacific Ocean, gene sor; Sulfobacillus acidophilus, Sulfobacillus acidophilus TPY [BRENDA reference 725890]
- strain DSM 3772; Acidianus ambivalens [Kletzin 1992]
- A0A059U6P3 (isolated from a wastewater of coal dump of Jiangxi, China); Acidithiobacillus thiooxidans, Acidithiobacillus thiooxidans A01 [Yin 2014]
- A0A1W1WDM4, A0A1W1WET7 (DSM 9293 A0A1W1WDM4; DSM 9293 A0A1W1WET7); Sulfobacillus thermosulfidooxidans [Janosch 2015]
- Q977W3; Acidianus tengchongensis [He 2000, Chen 2009]
- sor (P29082); Acidianus ambivalens, Acidianus ambivalens DSM 3772, Acidianus ambivalens 5737 [Kletzin 1989, Urich 2005a, Urich 2005b, Albers 2006, Urich 2004, Urich 2006]
- sor (P29082) (DSM 3772); Acidianus ambivalens [Kletzin 1994]
- sor (P29082) (gene sor); Acidianus ambivalens [Veith 2011]

Natural substrates and products:
- SOR catalyzes simultaneously oxidation and reduction of elementar sulfur to produce sulfite, thiosulfate and sulfide, in the presence of molecule oxygen; Acidianus tengchongensis [Chen 2009]
- 4 sulfur + 4 H2O + O2 -> 2 hydrogen sulfide + 2 bisulfite + 2 H+; Acidianus ambivalens, Halothiobacillus neapolitanus, Halothiobacillus neapolitanus DSM 15147, Sulfobacillus acidophilus, Sulfobacillus acidophilus TPY, Acidithiobacillus caldus, Acidithiobacillus caldus MTH-04 [Veith 2011, Veith 2012, BRENDA reference 725890, Chen 2012]
- 4 sulfur + 4 H2O + O2 -> 2 hydrogen sulfide + 2 bisulfite + 2 H+ (initial enzyme in the sulfur-oxidation pathway); Acidianus ambivalens, Acidianus ambivalens DSM 3772 [Urich 2004]
- 4 sulfur + 4 H2O + O2 -> 2 hydrogen sulfide + 2 HSO3- + 2 H+; Acidithiobacillus thiooxidans, Acidithiobacillus thiooxidans A01, Sulfobacillus acidophilus, Sulfobacillus acidophilus TPY, Aquifex aeolicus, Thioalkalivibrio paradoxus, Thioalkalivibrio paradoxus Arh 1 [Yin 2014, Guo 2016, Ruehl 2017]
- sulfur + H2O + O2 -> ? (initial enzyme in the sulfur oxidation pathway); Acidianus ambivalens [Urich 2005b]
- sulfur + H2O + O2 -> ? (sulfur oxygenase reductase is responsible for the initial oxidation step of elemental sulfur in archaea); Aquifex aeolicus [Pelletier 2008]

Substrates and products:
- at 50°C, nonenzymatic sulfur disproportionation is observed at pH 11 and above. At pH 12, the enzyme activity cannot be distinguished from the background anymore. At 50°C, sulfite exceeds thiosulfate production at all pH value, at 80°C, the main product is thiosulfate with only minor amounts of sulfite (maximum 6%); Thioalkalivibrio paradoxus, Thioalkalivibrio paradoxus Arh 1 [Ruehl 2017]
- not active with tetrathionate; Acidianus ambivalens, Acidianus ambivalens DSM 3772 [Urich 2004]
- 3S + 3H2O -> HSO3- + 2HS- + 3H+; Sulfurisphaera tokodaii [Sato 2020]
- 4 sulfur + 4 H2O + O2 -> 2 hydrogen sulfide + 2 bisulfite + 2 H+; Acidianus ambivalens, Acidianus ambivalens DSM 3772 [Urich 2004]
- 4 sulfur + 4 H2O + O2 -> 2 hydrogen sulfide + 2 bisulfite + 2 H+ (in the presence of oxygen but not under a hydrogen atmosphere, the enzyme simultaneously produces sulfite, thiosulfate, and hydrogen sulfide from sulfur. Nonenzymatic control experiments show that thiosulfate is produced mainly in a chemical reaction between sulfite and sulfur. The ratio of sulfite to hydrogen sulfide production is 5:4 in the presence of zinc ions); Acidianus ambivalens, Acidianus ambivalens DSM 3772 [Kletzin 1989]
- 4 sulfur + 4 H2O + O2 -> 2 hydrogen sulfide + 2 HSO3- + 2 H+ (discoloration of 2,6-dichlorophenolindophenol (DCPIP) by H2S is followed as an alternative detection method); Aquifex aeolicus, Thioalkalivibrio paradoxus, Thioalkalivibrio paradoxus Arh 1 [Ruehl 2017]
- 4 sulfur + 4 H2O + O2 -> 2 hydrogen sulfide + 2 sulfite; Sulfurisphaera tokodaii [Sato 2020]
- enzyme Sor catalyzes the oxygen dependent disproportionation of elemental sulfur, producing sulfite, thiosulfate and sulfide; products: (not stated); Sulfobacillus thermosulfidooxidans [Janosch 2015]
- enzyme Sor catalyzes the oxygen dependent disproportionation of elemental sulfur, producing sulfite, thiosulfate and sulfide; products: DSM 9293; Sulfobacillus thermosulfidooxidans [Janosch 2015]
- S + O2 + H2O -> HSO3- + H2S + H+; Acidianus tengchongensis, Acidianus tengchongensis S5 [Chen 2005]
- S + O2 -> SO32- + S2O32- + H2S; Acidianus tengchongensis, Acidianus sp., Acidianus sp. S5 [He 2000, Sun 2003]
- S + OH- + O2 <=> HSO3- + S2O32- + HS- + H+; Acidianus ambivalens [Kletzin 1994]
- sulfur + H2O + O2 -> ?; Aquifex aeolicus [Pelletier 2008]

Metals and ions:
- TpSOR activity depends on osmolyte concentrations and not on salt; Thioalkalivibrio paradoxus [Ruehl 2017]
- Fe (iron content: 0.45 mol per mol subunit for recombinant wild-type enzyme, below 0.1 mol per mol subunit for mutant enzyme H86A, below 0.02 mol per mol subunit for mutant enzyme H90A, below 0.01 mol per mol subunit for mutant enzyme E114A, 0.02 mol per mol subunit for mutant enzyme E114D, 0.47 mol per mol subunit for mutant enzyme C31A, 0.42 mol per mol subunit for mutant enzyme C31S, 0.22 mol per mol subunit for mutant enzyme C101A, below 0.03 mol per mol subunit for mutant enzyme C101S, 0.19 mol per mol subunit for mutant enzyme C104A, 0.3 mol per mol subunit for mutant enzyme C104S, 0.56 mol per mol subunit for mutant enzyme C101A/C104A, 0.4 mol per mol subunit for mutant enzyme C101S/C104S); Acidianus ambivalens [Urich 2005b]
- Fe2+ (essential for activity, recombinant SOR had a molar ratio of 1.86:1 (iron to subunit of SOR), excesses of ferric and ferrous ions have inhibitory effect on SOR activity); Acidianus tengchongensis [Chen 2009]
- Fe2+ (low-potential mononuclear non-heme iron bound in the active site); Thioalkalivibrio paradoxus [Ruehl 2017]
- Fe2+ (mononucler non-heme iron site); Acidianus ambivalens [Urich 2005b]
- Fe2+ (non-heme iron. The iron site and the three conserved cysteine residues are located in an active site pocket that is connected to the inner cavity of the sphere by a narrow pore formed by two adjacent methionines and a phenylalanine); Acidianus ambivalens [Veith 2011]
- Iron (contains iron atoms indispensable for the enzyme activity); Aquifex aeolicus [Pelletier 2008]
- Iron (low-potential mononuclear non-heme iron site ligated by a 2-His-1-carboxylate facial triad in a pocket of each subunit constitutes the active sites, accessible from the inside of the sphere. The iron is likely the site of both sulfur oxidation and sulfur reduction); Acidianus ambivalens [Urich 2006]
- Iron (the enzyme contains a low-potential mononuclear non-heme iron centre, which has a reduction potential of -268 mV at pH 6.5, one iron atom per subunit); Acidianus ambivalens [Urich 2004]
- Iron at the catalytic center, iron is ligated to His86, His90, Glu114, and two water molecules; Sulfurisphaera tokodaii [Sato 2020]
- Zn2+ (0.01 mM or 1-2 mM in crude extracts); Acidianus ambivalens [Kletzin 1994]
- Zn2+ activating; Sulfurisphaera tokodaii [Sato 2020]

Activators (+):
- opening the putative substrate and product pathways in the outer shell leads to a significant increase in specific activity and to a shift in the stoichiometry of the products; Acidianus ambivalens [Veith 2011]
- dithiothreitol (0.05 mM, 70°C, 109.3% activity); Acidianus tengchongensis [Chen 2005]
- dithiothreitol (0.05 mM, 9.3% increase of activity); Acidianus tengchongensis [Chen 2005]
- EDTA (0.05 mM, 8.8% increase of activity); Acidianus tengchongensis [Chen 2005]
- EDTA (10 mM, 70°C, 108.8% activity); Acidianus tengchongensis [Chen 2005]
- EDTA (100 mM, slight stimulatory effect); Acidianus ambivalens [Urich 2004]
- glutathione (0.05 mM, 70°C, 110% activity); Acidianus tengchongensis [Chen 2005]
- glutathione (required for activity); Sulfobacillus acidophilus [BRENDA reference 725890]
- GSH (0.05 mM, 10.8% increase of activity); Acidianus tengchongensis [Chen 2005]

Inhibitors (-):
- not inhibited by CN-, N2 and reduced glutathione; Acidianus ambivalens [Kletzin 1994]
- the enmzyme is not affected by CN-, N3-, or reduced glutathione; Acidianus ambivalens [Kletzin 1989]
- 2,2'-dipyridyl (Fe2+-specific chelator, strong inhibition); Acidianus tengchongensis [Chen 2009]
- 2-iodoacetic acid; Acidianus ambivalens [Kletzin 1989, Kletzin 1994]
- 4,5-dihydroxy-meta-benzenedisulfonic acid (tiron, Fe3+-specific chelator, strong inhibition); Acidianus tengchongensis [Chen 2009]
- 4-chloromercuribenzoic acid; Acidianus ambivalens [Kletzin 1989]
- 8-hydroxyquinoline (Fe3+-specific chelator, strong inhibition); Acidianus tengchongensis [Chen 2009]
- Co2+ (1 mM,89.2% inhibition); Acidianus tengchongensis [Chen 2005]
- CoCl2 (1 mM, 70°C, 10.8% activity); Acidianus tengchongensis [Chen 2005]
- Cu2+; Sulfurisphaera tokodaii [Sato 2020]
- Cu2+ (1 mM, 99.3% inhibition); Acidianus tengchongensis [Chen 2005]
- CuCl2 (1 mM, 70°C, 0.7% activity); Acidianus tengchongensis [Chen 2005]
- cyanide 1 mM, 71% inhibition; Sulfurisphaera tokodaii [Sato 2020]
- dithiothreitol inhibits both reactions; Sulfurisphaera tokodaii [Sato 2020]
- FAD; Acidianus ambivalens [Kletzin 1989, Kletzin 1994]
- Fe2+; Acidianus ambivalens [Kletzin 1989, Kletzin 1994]
- Fe2+ inhibits oxygenase reaction; Sulfurisphaera tokodaii [Sato 2020]
- Fe3+; Acidianus ambivalens [Kletzin 1989, Kletzin 1994]
- Fe3+ inhibits oxygenase reaction; Sulfurisphaera tokodaii [Sato 2020]
- glycine betaine (25% inhibition at 1 M NaCl, below 10% activity at 3 M, inactive at 4 M NaCl); Thioalkalivibrio paradoxus [Ruehl 2017]
- Hg2+; Sulfurisphaera tokodaii [Sato 2020]
- Hg2+ (blocks cysteines in the active site pocket); Acidianus ambivalens [Veith 2011]
- iodoacetic acid (blocks cysteines in the active site pocket); Acidianus ambivalens [Veith 2011]
- iodoacetic acid inhibits both reactions; Sulfurisphaera tokodaii [Sato 2020]
- Mg2+ (1 mM, 22.8% inhibition); Acidianus tengchongensis [Chen 2005]
- MgCl2 (1 mM, 70°C, 77.2% activity); Acidianus tengchongensis [Chen 2005]
- Mn2+ (1 mM, 65.5% inhibition); Acidianus tengchongensis [Chen 2005]
- MnCl2 (1 mM, 70°C, 34.5% activity); Acidianus tengchongensis [Chen 2005]
- N-ethylmaleimide; Acidianus ambivalens [Kletzin 1989, Kletzin 1994]
- N-ethylmaleimide (0.1-1 mM, 70°C, 0.02-0.03% activity); Acidianus tengchongensis [Chen 2005]
- N-ethylmaleimide inhibits both reactions; Sulfurisphaera tokodaii [Sato 2020]
- NaCl (25% inhibition at 1 M NaCl, below 10% activity at 3 M, residual activities of 0.2% of the maximum at 5 M NaCl); Thioalkalivibrio paradoxus [Ruehl 2017]
- NaCl (about 80% inhibition at 2 M NaCl, almost inactive at 3 M NaCl); Aquifex aeolicus [Ruehl 2017]
- NEM (0.1 mM, complete); Acidianus tengchongensis [Chen 2005]
- Ni2+ (1 mM, 87.5% inhibition); Acidianus tengchongensis [Chen 2005]
- NiCl2 (1 mM, 70°C, 12.5% activity); Acidianus tengchongensis [Chen 2005]
- not inhibitory: sodium azide; Sulfurisphaera tokodaii [Sato 2020]
- p-chloromercuribenzoic acid; Acidianus ambivalens [Kletzin 1994]
- PCMB inhibits both reactions; Sulfurisphaera tokodaii [Sato 2020]
- Zn2+; Halothiobacillus neapolitanus [Veith 2012]
- Zn2+ (0.5 mM, 95% inhibition of oxygenase reaction (formation of hydrogen sulfide), 84% inhibition of reductase reaction (formation of sulfite plus thiosulfate)); Acidianus ambivalens [Urich 2004]
- Zn2+ (1 mM, 70°C, 27% activity; 1 mM, 73% inhibition); Acidianus tengchongensis [Chen 2005]
- Zn2+ (concentrations above 100 micromol); Acidianus ambivalens [Kletzin 1994]
- Zn2+ (zinc binds far from the actIve sIte , Zn2+ interferes over a distance with the subunit pores in the outer shell, possibly by restriction of protein flexibility or substrate access or product exit); Acidianus ambivalens [Veith 2011]

Ki:
- 0.046 mM for Zn2+ (pH 7.2, 80°C, recombinant enzyme); Halothiobacillus neapolitanus [Veith 2012]

KM:
- 13 mM for sulfur (pH 7.2, 65°C, reductase reaction (formation of sulphite plus thiosulfate)); Acidianus ambivalens [Urich 2004]
- 2-3 mM for sulfur (pH 7.2, 65°C, oxygenase reaction (formation of hydrogen sulfide)); Acidianus ambivalens [Urich 2004]

kcat:
- 0.1 s-1 for sulfur (pH 7.2, 65°C, reductase reaction (formation of sulfite plus thiosulfate)); Acidianus ambivalens [Urich 2004]
- 2.2 s-1 for sulfur (pH 7.2, 65°C, oxygenase reaction (formation of hydrogen sulfide)); Acidianus ambivalens [Urich 2004]

Specific activity:
- 0% activity with 0.2 mM 2.2'-dipyridyl compared to activity without any treatment; Acidianus tengchongensis [Chen 2009]
- 0.3% activity with 1 mM Fe3+ compared to activity without any treatment; Acidianus tengchongensis [Chen 2009]
- 17.8% activity with 1.0 mM 8-hydroxyquinoline compared to activity without any treatment; Acidianus tengchongensis [Chen 2009]
- 199.4% activity with 10 mM 2.2'-dipyridyl after ultrafiltration compared to activity without any treatment, the SOR activity recovers after removal (washing/untrafiltration) of the excessive iron; Acidianus tengchongensis [Chen 2009]
- 21.1% activity with 0.04 mM 2.2'-dipyridyl compared to activity without any treatment; Acidianus tengchongensis [Chen 2009]
- 239.7% activity with 10 mM 4,5-dihydroxy-meta-benzenedisulfonic acid after ultrafiltration compared to activity without any treatment, the SOR activity recovers after removal (washing and ultrafiltration) of the excessive iron; Acidianus tengchongensis [Chen 2009]
- 31.5% activity with 1 mM Fe2+ compared to activity without any treatment; Acidianus tengchongensis [Chen 2009]
- 44% activity with 0.1 mM 8-hydroxyquinoline compared to activity without any treatment; Acidianus tengchongensis [Chen 2009]
- 52.8% activity with 1.0 mM 4,5-dihydroxy-meta-benzenedisulfonic acid compared to activity without any treatment; Acidianus tengchongensis [Chen 2009]
- 55% activity with 0.1 mM 4,5-dihydroxy-meta-benzenedisulfonic acid compared to activity without any treatment; Acidianus tengchongensis [Chen 2009]
- recombinant Thioalkalivibrio paradoxus SOR has a very low reductase activity and H2S production; Thioalkalivibrio paradoxus [Ruehl 2017]
- 0.02 µmol/min/mg (mutant C101S, U/mg, reductase reaction); Acidianus ambivalens [Urich 2005b]
- 0.03 µmol/min/mg (mutant E114D, U/mg, reductase reaction); Acidianus ambivalens [Urich 2005b]
- 0.03 µmol/min/mg (purified recombinant enzyme, pH 9.0, 80°C, reductase activity); Thioalkalivibrio paradoxus [Ruehl 2017]
- 0.04 µmol/min/mg (mutant C104S, formation of sulfite plus thiosulfate, 70°C); Acidianus tengchongensis [Chen 2005]
- 0.074 µmol/min/mg (wild type in cellular lysate, formation of sulfite plus thiosulfate, 70°C); Acidianus tengchongensis [Chen 2005]
- 0.08 µmol/min/mg (mutant C101S, formation of sulfite plus thiosulfate, 70°C); Acidianus tengchongensis [Chen 2005]
- 0.1078 µmol/min/mg (wild type in supernatant, formation of sulfite plus thiosulfate, 70°C); Acidianus tengchongensis [Chen 2005]
- 0.11 µmol/min/mg (mutant E114D, U/mg, oxygenase reaction); Acidianus ambivalens [Urich 2005b]
- 0.12 µmol/min/mg (mutant C101S, U/mg, oxygenase reaction); Acidianus ambivalens [Urich 2005b]
- 0.21 µmol/min/mg (wild-type enzyme in absence of GSH, pH 8.0, 80°C); Sulfobacillus acidophilus [BRENDA reference 725890]
- 0.23 µmol/min/mg (mutant C104A, U/mg, reductase reaction); Acidianus ambivalens [Urich 2005b]
- 0.43 µmol/min/mg (mutant C101A, U/mg, reductase reaction); Acidianus ambivalens [Urich 2005b]
- 0.476 µmol/min/mg (wild type in pellet, formation of sulfite plus thiosulfate, 70°C); Acidianus tengchongensis [Chen 2005]
- 0.5 µmol/min/mg (cytoplasm, pH 7.4, 85°C, sulfur reduction); Acidianus ambivalens [Kletzin 1994]
- 0.6 µmol/min/mg (mutant C104S, U/mg, reductase reaction); Acidianus ambivalens [Urich 2005b]
- 0.64 µmol/min/mg (mutant C101/104A, U/mg, reductase reaction); Acidianus ambivalens [Urich 2005b]
- 1.12 µmol/min/mg (mutant C101/104A, U/mg, oxygenase reaction); Acidianus ambivalens [Urich 2005b]
- 1.17 µmol/min/mg (mutant C101/104S, U/mg, reductase reaction); Acidianus ambivalens [Urich 2005b]
- 1.35 µmol/min/mg (mutant C104A, U/mg, oxygenase reaction); Acidianus ambivalens [Urich 2005b]
- 1.47 µmol/min/mg (mutant C101, U/mg, oxygenase reaction); Acidianus ambivalens [Urich 2005b]
- 1.75 µmol/min/mg (mutant C101S, pH 8.0, 80°C); Sulfobacillus acidophilus [BRENDA reference 725890]
- 1.89 µmol/min/mg (cytoplasm, pH 7.4, 85°C, sulfur oxidation); Acidianus ambivalens [Kletzin 1994]
- 10.6 µmol/min/mg (pH 7.4, 85°C); Acidianus ambivalens [Kletzin 1989]
- 10.6 µmol/min/mg (pH 7.4, 85°C, formation of sulfite); Acidianus ambivalens [Kletzin 1994]
- 11.52 µmol/min/mg (wild type, U/mg, oxygenase reaction); Acidianus ambivalens [Urich 2005b]
- 17.17 µmol/min/mg (wild-type enzyme in presence of GSH, pH 8.0, 80°C); Sulfobacillus acidophilus [BRENDA reference 725890]
- 186.7 µmol/min/mg (formation of sulfite and thiosulfate); Acidianus sp. [Sun 2003]
- 2.28 µmol/min/mg (mutant C104S, U/mg, oxygenase reaction); Acidianus ambivalens [Urich 2005b]
- 2.29 µmol/min/mg (mutant C101/104S, U/mg, oxygenase reaction); Acidianus ambivalens [Urich 2005b]
- 28600 µmol/min/mg (wild type, cell lysate, 65°C, 20 mM Tris-HCl, pH 8.0, formation of thiosulfate and sulfite); Acidianus tengchongensis [He 2000]
- 29700 µmol/min/mg (wild type, cell lysate treated at 75°C for 15 min, 65°C, 20 mM Tris-HCl, pH 8.0, formation of thiosulfate and sulfite); Acidianus tengchongensis [He 2000]
- 3.28 µmol/min/mg (mutant H90A, pH 8.0, 80°C); Sulfobacillus acidophilus [BRENDA reference 725890]
- 3.47 µmol/min/mg (mutant H86A, pH 8.0, 80°C); Sulfobacillus acidophilus [BRENDA reference 725890]
- 308-454 µmol/min/mg (purified recombinant enzyme, pH 9.0, 80°C, thiosulfate- and sulfite-producing oxygenase activity); Thioalkalivibrio paradoxus [Ruehl 2017]
- 3100 µmol/min/mg (wild type, cell lysate, 65°C, 20 mM Tris-HCl, pH 8.0, formation of H2S); Acidianus tengchongensis [He 2000]
- 3300 µmol/min/mg (wild type, cell lysate treated at 75°C for 15 min, 65°C, 20 mM Tris-HCl, pH 8.0, formation of H2S); Acidianus tengchongensis [He 2000]
- 4.19 µmol/min/mg (wild type, U/mg, reductase reaction); Acidianus ambivalens [Urich 2005b]
- 4.85 µmol/min/mg (wild type, formation of sulfite plus thiosulfate, 70°C); Acidianus tengchongensis [Chen 2005]
- 45200 µmol/min/mg (Escherichia coli HB101, cell lysate treated at 75°C for 15 min, 65°C, 20 mM Tris-HCl, pH 8.0, formation of H2S); Acidianus tengchongensis [He 2000]
- 5 µmol/min/mg; Aquifex aeolicus [Pelletier 2008]
- 5.46 µmol/min/mg (mutant E114A, pH 8.0, 80°C); Sulfobacillus acidophilus [BRENDA reference 725890]
- 6300 µmol/min/mg (Escherichia coli HB101, cell lysate, 65°C, 20 mM Tris-HCl, pH 8.0, formation of H2S); Acidianus tengchongensis [He 2000]
- 75000 µmol/min/mg (Escherichia coli HB101, cell lysate, 65°C, 20 mM Tris-HCl, pH 8.0, formation of thiosulfate and sulfite); Acidianus tengchongensis [He 2000]
- 753000 µmol/min/mg (Escherichia coli HB101, cell lysate treated at 75°C for 15 min, 65°C, 20 mM Tris-HCl, pH 8.0, formation of thiosulfate and sulfite); Acidianus tengchongensis [He 2000]
- 8.09 µmol/min/mg (mutant C104S, pH 8.0, 80°C); Sulfobacillus acidophilus [BRENDA reference 725890]

Function:
- modeling of the sulfur oxidation system in Acidithiobacillus caldus , overview; Acidithiobacillus caldus [Chen 2012]
- the spherical, hollow, cytoplasmic enzyme is composed of 24 identical subunits with an active site pocket each comprising a mononuclear non-heme iron site and a cysteine persulfide. Substrate access and product exit occur via apolar chimney-like protrusions at the fourfold symmetry axes, via narrow polar pores at the threefold symmetry axes and via narrow apolar pores within in each subunit. The expansion of the pores in the outer shell leads to an increased enzyme activity while the integrity of the active site pore seems to be important. The iron site and the three conserved cysteine residues are located in an active site pocket that is connected to the inner cavity of the sphere by a narrow pore formed by two adjacent methionines and a phenylalanine. Modeling of the SOR and its pores, overview. Opening the putative substrate and product pathways in the outer shell leads to a significant increase in specific activity and to a shift in the stoichiometry of the products; Acidianus ambivalens [Veith 2011]
- three-dimensional modeling of the enzyme, overview; Halothiobacillus neapolitanus [Veith 2012]
- evolution (the enzyme belongs to the SOR protein family, phylogenetic analysis, overview); Halothiobacillus neapolitanus [Veith 2012]
- metabolism (proposed sulfur metabolism pathways of Sulfobacillus acidophilus strain TPY involving the enzyme, overview); Sulfobacillus acidophilus [Guo 2016]
- metabolism (sulfur oxygenase reductase is the initial enzyme of the sulfur oxidation pathway in the thermoacidophilic Archaeon Acidianus ambivalens catalyzing an oxygen-dependent sulfur disproportionation to H2S, sulfite and thiosulfate); Acidianus ambivalens [Veith 2011]
- metabolism (the enzyme is involved in the sulfur oxidation metabolism of Acidithiobacillus thiooxidans strain A01, sulfur oxidation model, overview); Acidithiobacillus thiooxidans [Yin 2014]
- physiological function (catalyzes the initial step in the dissimilatory sulfur oxidation pathway); Acidianus ambivalens [Albers 2006]
- physiological function (initial enzyme in the aerobic sulfur metabolism of the thermoacidophilic and chemolithoautotrophic crenarchaeote Acidianus ambivalens); Acidianus ambivalens [Urich 2005a]
- physiological function (initial enzyme in the sulfur-oxidation pathway); Acidianus ambivalens [Urich 2004]
- physiological function (the enzyme is involved in the dissimilatory oxidation of sulfur compounds, schematic overview. Sulfur oxygenase reductases (SORs) catalyze a dioxygen-dependent disproportionation reaction of elemental sulfur (S0, consisting mostly of cyclo-octasulfur) with sulfite, thiosulfate, and sulfide as detectable products); Aquifex aeolicus [Ruehl 2017]
- physiological function (the enzyme is involved in the dissimilatory oxidation of sulfur compounds, schematic overview. Sulfur oxygenase reductases (SORs) catalyze a dioxygen-dependent disproportionation reaction of elemental sulfur (S0, consisting mostly of cyclo-octasulfur) with sulfite, thiosulfate, and sulfide as detectable products. Recombinant Thioalkalivibrio paradoxus SOR has a very low reductase activity and H2S production); Thioalkalivibrio paradoxus [Ruehl 2017]
- physiological function (the enzyme oxidizes the cytoplasmic elemental sulfur, but cannot couple the sulfur oxidation with the electron transfer chain or substrate-level phosphorylation); Acidithiobacillus caldus [Chen 2012]

Expression:
- up-regulated (elementary sulfur (S0 medium) induces the enzyme); Acidithiobacillus thiooxidans [Yin 2014]

Localisation:
- cytoplasm; Acidianus ambivalens, Acidianus tengchongensis, Acidithiobacillus caldus, Acidithiobacillus thiooxidans [Kletzin 1989, Chen 2005, Kletzin 1994, Albers 2006, Veith 2011, Chen 2012, Yin 2014]
- cytoplasm (also associated with the cytoplasmic membrane); Acidianus tengchongensis [Chen 2005]
- cytoplasmic membrane (membrane-associated enzyme activity is colocalized with the activities of sulfite:acceptor oxidoreductase and thiosulfate:acceptor oxidoreductase to catalyze sulfur oxidation); Acidianus tengchongensis [Chen 2005]

Source tissue:
- highest activity of cells at 35-37°C and pH 10.0; Thioalkalivibrio paradoxus [Ruehl 2017]
- highest activity of cells at 85°C and pH 6.8; Aquifex aeolicus [Ruehl 2017]
- the organism grows and survives by autotrophically utilizing energy derived from the oxidation of elemental sulfur and reduced inorganic sulfur compounds; Acidithiobacillus thiooxidans [Yin 2014]
- cell culture; Acidithiobacillus thiooxidans [Yin 2014]
- cell culture (strain TPY is cultured in the presence of ferrous sulfate (FeSO4) or elemental sulfur (S0)); Sulfobacillus acidophilus [Guo 2016]
- cell culture best growth temperature is 65°C; Sulfobacillus thermosulfidooxidans [Janosch 2015]
- culture condition:aerobically-grown cell (not detectable in anaerobically grown cells); Acidianus ambivalens [Kletzin 1989]

Variants:
- generation of an enzyme mutant lacking the sulfur oxygenase reductase gene sor, comparative transcriptome analysis, microarrays and real-time quantitative PCR, of the wild-type and the DELTAsor mutant, growth analysis on sulfur or K2S4O6 as the sole substrates reveals that the mutant has an obvious growth advantage compared to the wild-type strain and its maximum cell concentration is 70% higher than the wild-type, overview; Acidithiobacillus caldus [Chen 2012]
- modeling of active site pore mutants based on the wild-type structure, overview; Acidianus ambivalens [Veith 2011]
- mutations of putative SOR active site residues, C31, C101, C104, H86 and H90, and E114: replacement of any cysteine residues reduced SORactivity by 53-100%, while the mutants of H86A, H90A and E114A lost their enzyme activities largely, only remaining 20%, 19% and 32% activity of the wild type SOR respectively; Sulfobacillus acidophilus [BRENDA reference 725890]
- C101/104A (enzyme with decreased specific activity); Acidianus ambivalens [Urich 2005b]
- C101/104S (enzyme with decreased specific activity); Acidianus ambivalens [Urich 2005b]
- C101A (enzyme with decreased specific activity); Acidianus ambivalens [Urich 2005b]
- C101A (iron content is 49% of that of the recombinant wild-type enzyme, oxygenase activity is 12.8% of the activity of recombinant wild-type enzyme, reductase activity is 10.3% of the activity of recombinant wild-type enzyme); Acidianus ambivalens [Urich 2005b]
- C101A about 10% residual activtiy for both oxygenase and reductase activity; Sulfurisphaera tokodaii [Sato 2020]
- C101A/C104A (iron content is 124% of that of the recombinant wild-type enzyme, oxygenase activity is 9.7% of the activity of recombinant wild-type enzyme, reductase activity is 15.3% of the activity of recombinant wild-type enzyme); Acidianus ambivalens [Urich 2005b]
- C101S (1.95 mol iron content per mol subunit, cysteine residue is essential for activity); Acidianus tengchongensis [Chen 2009]
- C101S (98.4% loss of activity); Acidianus tengchongensis [Chen 2005]
- C101S (enzyme with decreased specific activity and a proportional decrease in iron content); Acidianus ambivalens [Urich 2005b]
- C101S (mutant enzyme contains no iron, oxygenase activity is 1.04% of the activity of recombinant wild-type enzyme, reductase activity is 0.5% of the activity of recombinant wild-type enzyme); Acidianus ambivalens [Urich 2005b]
- C101S (mutant with reduced activity); Acidianus tengchongensis [Chen 2005]
- C101S (mutation of any cysteine residues (C31S, C101S, and C104S) at the active site leads to complete loss of SOR catalytic ability); Acidianus tengchongensis [Li 2008]
- C101S (site-directed mutagenesis, 10% reamining activity compared to the wild-type enzyme); Sulfobacillus acidophilus [BRENDA reference 725890]
- C101S/C104S (iron content is 89% of that of the recombinant wild-type enzyme, oxygenase activity is 19.8% of the activity of recombinant wild-type enzyme, reductase activity is 27.9% of the activity of recombinant wild-type enzyme); Acidianus ambivalens [Urich 2005b]
- C104A (enzyme with decreased specific activity); Acidianus ambivalens [Urich 2005b]
- C104A (iron content is 42% of that of the recombinant wild-type enzyme, oxygenase activity is 11.8% of the activity of recombinant wild-type enzyme, reductase activity is 5.5% of the activity of recombinant wild-type enzyme); Acidianus ambivalens [Urich 2005b]
- C104A about 10% residual activtiy for both oxygenase and reductase activity; Sulfurisphaera tokodaii [Sato 2020]
- C104S (2.4 mol iron content per mol subunit, cysteine residue is essential for activity); Acidianus tengchongensis [Chen 2009]
- C104S (99.2% loss of activity); Acidianus tengchongensis [Chen 2005]
- C104S (enzyme with decreased specific activity); Acidianus ambivalens [Urich 2005b]
- C104S (iron content is 67% of that of the recombinant wild-type enzyme, oxygenase activity is 19.8% of the activity of recombinant wild-type enzyme, reductase activity is 14.3% of the activity of recombinant wild-type enzyme); Acidianus ambivalens [Urich 2005b]
- C104S (mutant with reduced activity); Acidianus tengchongensis [Chen 2005]
- C104S (mutation of any cysteine residues (C31S, C101S, and C104S) at the active site leads to complete loss of SOR catalytic ability); Acidianus tengchongensis [Li 2008]
- C104S (site-directed mutagenesis, 47% reamining activity compared to the wild-type enzyme); Sulfobacillus acidophilus [BRENDA reference 725890]
- C113A (site-directed mutagenesis, almost inactive mutant); Thioalkalivibrio paradoxus [Ruehl 2017]
- C116A (site-directed mutagenesis, almost inactive mutant); Thioalkalivibrio paradoxus [Ruehl 2017]
- C31A (complete loss of activity); Acidianus tengchongensis [Chen 2005]
- C31A (inactive enzyme); Acidianus ambivalens [Urich 2005b]
- C31A (inactive mutant enzyme, iron content is similar to that of recombinant wild-type enzyme); Acidianus ambivalens [Urich 2005b]
- C31A (mutant with reduced activity); Acidianus tengchongensis [Chen 2005]
- C31A (site-directed mutagenesis, inactive mutant); Aquifex aeolicus [Ruehl 2017]
- C31A complete loss of activity; Sulfurisphaera tokodaii [Sato 2020]
- C31S (1.86 mol iron content per mol subunit, cysteine residue is essential for activity); Acidianus tengchongensis [Chen 2009]
- C31S (complete loss of activity); Acidianus tengchongensis [Chen 2005]
- C31S (inactive enzyme); Acidianus ambivalens [Urich 2005b]
- C31S (inactive mutant enzyme, iron content is similar to that of recombinant wild-type enzyme); Acidianus ambivalens [Urich 2005b]
- C31S (mutant with reduced activity); Acidianus tengchongensis [Chen 2005]
- C31S (mutation of any cysteine residues (C31S, C101S, and C104S) at the active site leads to complete loss of SOR catalytic ability); Acidianus tengchongensis [Li 2008]
- C31S (site-directed mutagenesis, inactive mutant); Sulfobacillus acidophilus [BRENDA reference 725890]
- C44A (site-directed mutagenesis, inactive mutant); Thioalkalivibrio paradoxus [Ruehl 2017]
- E114A (inactive enzyme with no iron incorporated); Acidianus ambivalens [Urich 2005b]
- E114A (mutation results in inactive enzyme with no measurable iron found); Acidianus ambivalens [Urich 2005b]
- E114A (site-directed mutagenesis, the mutant shows highly reduced activity compared to the wild-type enzyme); Sulfobacillus acidophilus [BRENDA reference 725890]
- E114A complete loss of activity; Sulfurisphaera tokodaii [Sato 2020]
- E114D (enzyme with 1% of wild type activity); Acidianus ambivalens [Urich 2005b]

References:
[Kletzin 1989] Kletzin, A. Coupled enzymatic production of sulfite, thiosulfate, and hydrogen sulfide from sulfur: purification and properties of a sulfur oxygenase reductase from the facultatively anaerobic archaebacterium Desulfurolobus ambivalens (1989), J. Bacteriol., 171, 1638-1643.
[He 2000] He, Z.; Li, Y.; Zhou, P.; Liu, S. Cloning and heterologous expression of a sulfur oxygenase/reductase gene from the thermoacidophilic archaeon Acidianus sp. S5 in Escherichia coli (2000), FEMS Microbiol. Lett., 193, 217-221.
[Sun 2003] Sun, C.W.; Chen, Z.W.; He, Z.G.; Zhou, P.J.; Liu, S.J. Purification and properties of the sulfur oxygenase/reductase from the acidothermophilic archaeon, Acidianus strain S5 (2003), Extremophiles, 7, 131-134.
[Chen 2005] Chen, Z.W.; Jiang, C.Y.; She, Q.; Liu, S.J.; Zhou, P.J. Key role of cysteine residues in catalysis and subcellular localization of sulfur oxygenase-reductase of Acidianus tengchongensis (2005), Appl. Environ. Microbiol., 71, 621-628.
[Urich 2005a] Urich, T.; Coelho, R.; Kletzin, A.; Frazao, C. The sulfur oxygenase reductase from Acidianus ambivalens is an icosatetramer as shown by crystallization and Patterson analysis (2005), Biochim. Biophys. Acta, 1747, 267-270.
[Urich 2005b] Urich, T.; Kroke, A.; Bauer, C.; Seyfarth, K.; Reuff, M.; Kletzin, A. Identification of core active site residues of the sulfur oxygenase reductase from Acidianus ambivalens by site-directed mutagenesis (2005), FEMS Microbiol. Lett., 248, 171-176.
[Kletzin 1992] Kletzin, A. Molecular characterization of the sor gene, which encodes the sulfur oxygenase/reductase of the thermoacidophilic Archaeum Desulfurolobus ambivalens (1992), J. Bacteriol., 174, 5854-5859.
[Kletzin 1994] Kletzin, A. Sulfur oxidation and reduction in Archaea: Sulfur oxygenase/-reductase and hydrogenases from the extremely thermophilic and facultatively anaerobic archaeon Desulfurolobus ambivalens (1994), Syst. Appl. Microbiol., 16, 534-543.
[Li 2008] Li, M.; Chen, Z.; Zhang, P.; Pan, X.; Jiang, C.; An, X.; Liu, S.; Chang, W. Crystal structure studies on sulfur oxygenase reductase from Acidianus tengchongensis (2008), Biochem. Biophys. Res. Commun., 369, 919-923.
[Pelletier 2008] Pelletier, N.; Leroy, G.; Guiral, M.; Giudici-Orticoni, M.T.; Aubert, C.; Extremophiles 12, 205-215 (2008) First characterisation of the active oligomer form of sulfur oxygenase reductase from the bacterium Aquifex aeolicus
[Chen 2009] Chen, Z.; Jiang, C.; Liu, S. Site-directed mutagenesis reveals new and essential elements for iron-coordination of the sulfur oxygenase reductase from the acidothermophilic Acidianus tengchongensis (2009), Chin. Sci. Bull., 54, 652-657.
[Albers 2006] Albers, S.V.; Jonuscheit, M.; Dinkelaker, S.; Urich, T.; Kletzin, A.; Tampé, R.; Driessen, A.J.; Schleper, C. Production of recombinant and tagged proteins in the hyperthermophilic archaeon Sulfolobus solfataricus (2006), Appl. Environ. Microbiol., 72, 102-111.
[Urich 2004] Urich, T.; Bandeiras, T.M.; Leal, S.S.; Rachel, R.; Albrecht, T.; Zimmermann, P.; Scholz, C.; Teixeira, M.; Gomes, C.M.; Kletzin, A. The sulphur oxygenase reductase from Acidianus ambivalens is a multimeric protein containing a low-potential mononuclear non-haem iron centre (2004), Biochem. J., 381, 137-146.
[You 2012] You, X.; Meng, Z.; Chen, D.; Guo, X.; Zeyer, J.; Liu, S.; Jiang, C. Structural basis for the thermostability of sulfur oxygenase reductases (2012), Chin. J. Chem. Engin., 20, 52-61.
[Veith 2011] Veith, A.; Urich, T.; Seyfarth, K.; Protze, J.; Frazao, C.; Kletzin, A. Substrate pathways and mechanisms of inhibition in the sulfur oxygenase reductase of Acidianus ambivalens (2011), Front. Microbiol., 2, 37.
[Veith 2012] Veith, A.; Botelho, H.M.; Kindinger, F.; Gomes, C.M.; Kletzin, A. The sulfur oxygenase reductase from the mesophilic bacterium Halothiobacillus neapolitanus is a highly active thermozyme (2012), J. Bacteriol., 194, 677-685.
[BRENDA reference 725890] BRENDA reference 725890 
[Chen 2012] Chen, L.; Ren, Y.; Lin, J.; Liu, X.; Pang, X.; Lin, J. Acidithiobacillus caldus sulfur oxidation model based on transcriptome analysis between the wild type and sulfur oxygenase reductase defective mutant (2012), PLoS ONE, 7, e39470.
[Urich 2006] Urich, T.; Gomes, C.M.; Kletzin, A.; Frazao, C. X-ray structure of a self-compartmentalizing sulfur cycle metalloenzyme (2006), Science, 311, 996-1000.
[Yin 2014] Yin, H.; Zhang, X.; Li, X.; He, Z.; Liang, Y.; Guo, X.; Hu, Q.; Xiao, Y.; Cong, J.; Ma, L.; Niu, J.; Liu, X. Whole-genome sequencing reveals novel insights into sulfur oxidation in the extremophile Acidithiobacillus thiooxidans (2014), BMC Microbiol., 14, 179 .
[Guo 2016] Guo, W.; Zhang, H.; Zhou, W.; Wang, Y.; Zhou, H.; Chen, X. Sulfur metabolism pathways in Sulfobacillus acidophilus TPY, a gram-positive moderate thermoacidophile from a hydrothermal vent (2016), Front. Microbiol., 7, 1861 .
[Ruehl 2017] Ruehl, P.; Poell, U.; Braun, J.; Klingl, A.; Kletzin, A. A sulfur oxygenase from the haloalkaliphilic bacterium Thioalkalivibrio paradoxus with atypically low reductase Activity (2017), J. Bacteriol., 199, e00675 .
[Janosch 2015] Janosch, C.; Remonsellez, F.; Sand, W.; Vera, M. Sulfur oxygenase reductase (Sor) in the moderately thermoacidophilic leaching bacteria studies in Sulfobacillus thermosulfidooxidans and Acidithiobacillus caldus (2015), Microorganisms, 3, 707-724 .
[Sato 2020] Sato, Y.; Yabuki, T.; Adachi, N.; Moriya, T.; Arakawa, T.; Kawasaki, M.; Yamada, C.; Senda, T.; Fushinobu, S.; Wakagi, T. Crystallographic and cryogenic electron microscopic structures and enzymatic characterization of sulfur oxygenase reductase from Sulfurisphaera tokodaii (2020), J. Struct. Biol., X 4, 100030 .